MNXR199279: reaction in the MetaNetX namespace

Reaction: N-acetyl-D-galactosamine (MNXM1105933) + hydrogenselenide (MNXM1368697) = 1beta-methylseleno-N-acetyl-D-galactosamine (MNXM32869)
Not balanced or not checked.
Compounds:
- N-acetyl-D-galactosamine (MNXM1105933; chebi:28037), C8H15NO6, charge 0, SMILES CC(=O)N[C@H]1C(O)O[C@H](CO)[C@H](O)[C@@H]1O
- hydrogenselenide (MNXM1368697; chebi:29317), HSe, charge -1, SMILES [H][Se-]
- 1beta-methylseleno-N-acetyl-D-galactosamine (MNXM32869; chebi:77010), C9H17NO5Se, charge 0, SMILES C[Se][C@@H]1O[C@H](CO)[C@H](O)[C@H](O)[C@H]1NC(C)=O

The same reaction in each source database:
- KEGG R13281: Hydrogen selenide + N-Acetyl-D-galactosamine <=> 1-Methylseleno-N-acetyl-D-galactosamine
